Text mining of the figure suggests these Homo sapiens genes: KEAP1, MAF, NQO1, MICE
Text mining of the figure suggests these Mus musculus genes: Keap1, oh, Maf, 106821731, Nqo1

Caption: Dietary treatment with GPS improves diabetic symptoms in T2DM mice may by alleviating hepatic oxidative damage through activating the hepatic Nrf2/Keap1 signaling pathway and improving the diversity and composition of the gut microbiota
Paper: Gentiopicroside alleviates type 2 diabetes mellitus by attenuating oxidative stress and reshaping gut microbiota in high-fat diet and streptozotocin-induced mice. Xing Wang, et al. Front Nutr. 2026 Feb 26;13(NA). PMC12981063, F9
Pathway figure: Gentiopicroside alleviates type 2 diabetes mellitus by attenuating oxidative stress and reshaping gut microbiota in high-fat diet and streptozotocin-induced mice
